OR14J1 (olfactory receptor, family 14, subfamily J, member 1)
Signalling relations curated in SPIKE. Organism: Homo sapiens.

- Member of: Olfactory receptors-F14 (family)